An enzyme

Reaction
versiconal = versicolorin B + H2O

Reactions in KEGG
Versiconal <=> Versicolorin B + H2O (R10402)

Substrates
versiconal

Products
versicolorin B; H2O

Pathways
Aflatoxin biosynthesis (map00254)
Metabolic pathways (map01100)
Biosynthesis of secondary metabolites (map01110)

The enzyme described above: versicolorin B synthase
EC 4.2.1.143
Class: Lyases > Carbon-oxygen lyases > Hydro-lyases
Systematic name: versiconal hydro-lyase (versicolorin-B-forming)
Also called: versiconal cyclase; VBS

Comment
Isolated from the aflatoxin-producing mold Aspergillus parasiticus. Involved in aflatoxin biosynthesis.

Orthologs
5'-oxoaverantin cyclase / versicolorin B synthase (VBS, K17646)

History
EC 4.2.1.143 created 2013

References
Lin BK and Anderson JA. Purification and properties of versiconal cyclase from Aspergillus parasiticus. Arch Biochem Biophys 293:67-70 (1992) PMID:1731640
McGuire SM et al. Purification and characterization of versicolorin B synthase from Aspergillus parasiticus. Catalysis of the stereodifferentiating cyclization in aflatoxin biosynthesis essential to DNA interaction. Biochemistry 35:11470-86 (1996) PMID:8784203
Silva JC et al. Isolation and characterization of the versicolorin B synthase gene from Aspergillus parasiticus. Expansion of the aflatoxin b1 biosynthetic gene cluster. J Biol Chem 271:13600-8 (1996) PMID:8662689
Silva JC and Townsend CA. Heterologous expression, isolation, and characterization of versicolorin B synthase from Aspergillus parasiticus. A key enzyme in the aflatoxin B1 biosynthetic pathway. J Biol Chem 272:804-13 (1997) PMID:8995367
